MNXR145904: adenosine 3',5'-bisphosphate,sulfite:oxidized-thioredoxin oxidoreductase (3'-phosphoadenosine-5'-phosphosulfate -forming)

Reaction: adenosine 3',5'-bisphosphate + 2 H(+) + sulfite + Thioredoxin disulfide = 3'-phosphoadenylyl sulfate + Thioredoxin
Mass and charge balanced.
Compounds:
- adenosine 3',5'-bisphosphate (MNXM1103458; chebi:58343), C10H11N5O10P2, charge -4, SMILES NC1=NC=NC2=C1N=CN2[C@@H]1O[C@H](COP(=O)([O-])[O-])[C@@H](OP(=O)([O-])[O-])[C@H]1O
- H(+) (MNXM1; mnx:PROTON), H, charge 1, SMILES [H+]
- sulfite (MNXM726339; chebi:17359), O3S, charge -2, SMILES O=S([O-])[O-]
- Thioredoxin disulfide (MNXM729077; keggC:C00343), C10H12N4O4S2*4, charge 0, SMILES [*]N[C@H]1CSSC[C@@H](C([*])=O)NC(=O)[C@H]([*])NC(=O)[C@H]([*])NC1=O
- 3'-phosphoadenylyl sulfate (MNXM1104555; chebi:58339), C10H11N5O13P2S, charge -4, SMILES NC1=NC=NC2=C1N=CN2[C@@H]1O[C@H](COP(=O)([O-])OS(=O)(=O)[O-])[C@@H](OP(=O)([O-])[O-])[C@H]1O
- Thioredoxin (MNXM741334; keggC:C00342), C10H14N4O4S2*4, charge 0, SMILES [*]N[C@@H](CS)C(=O)N[C@@H]([*])C(=O)N[C@@H]([*])C(=O)N[C@@H](CS)C([*])=O
EC numbers: 1.8.4.8 (phosphoadenylyl-sulfate reductase (thioredoxin))

The same reaction in each source database:
- KEGG R02021 (adenosine 3',5'-bisphosphate,sulfite:oxidized-thioredoxin oxidoreductase (3'-phosphoadenosine-5'-phosphosulfate -forming)): Thioredoxin + 3'-Phosphoadenylyl sulfate <=> Thioredoxin disulfide + Sulfite + Adenosine 3',5'-bisphosphate
